Organism: Homo sapiens

Regulation collected from pathway and interaction resources:
1. Signalling regulators without a cited paper, each activates [this gene product]: TGFB1 [Wang]
2. AR (Androgen receptor) regulates transcription of [this gene product] [HTRIdb; PMID 20610535]
3. KLF10 (Krueppel-like factor 10) induces transcription of [this gene product] [SIGNOR; PMID 18359287]
4. RB1 (Retinoblastoma-associated protein) induces transcription of [this gene product] [TRRUST; PMID 7680889]
5. hsa-miR-21 targets the mRNA of [this gene product] [miRTarBase; PMID 19136465]
6. hsa-miR-210-3p targets the mRNA of [this gene product] [miRTarBase; PMID 34197482]
7. hsa-miR-675 targets the mRNA of [this gene product] [miRTarBase; PMID 24988946]
8. hsa-miR-9 targets the mRNA of [this gene product] [miRTarBase; PMID 21720722]
9. Binding partners, no direction known: COL1A1 [HINT, HPRD, SPIKE; PMID 11867580, 12034705, 16189514]; COL1A2 [HINT, HPRD; PMID 11867580, 12034705]; COL2A1 [HPRD, SPIKE; PMID 9061001, 16189514]; [this gene product] [HINT, IntAct; PMID 28988748, 31197037, 34097874, 36997596]

Intercellular roles and location: adhesion, ecm, extracellular, intracellular, matrix adhesion, secreted

Target: TGFBI
Identifier: Q15582
Protein name: Transforming growth factor-beta-induced protein ig-h3